Membrane Transport (pathway) (part 2 of 2)

ModelSEED model template for archaea, version 6. Each reaction is followed by the functional roles that bring it into a model.

H2O [cytosol] + ATP [cytosol] + L-Isoleucine [extracellular] => ADP [cytosol] + Phosphate [cytosol] + H+ [cytosol] + L-Isoleucine [cytosol] (rxn05179; conditional)
  requires: High-affinity branched-chain amino acid transport system permease protein LivH (TC 3.A.1.4.1) AND Branched-chain amino acid ABC transporter, ATP-binding protein LivF (TC 3.A.1.4.1) AND Branched-chain amino acid ABC transporter, periplasmic amino acid-binding protein, putative AND Branched-chain amino acid ABC transporter, amino acid-binding protein (TC 3.A.1.4.1) AND Branched-chain amino acid transport system permease protein livM (TC 3.A.1.4.1) AND branched-chain amino acid ABC transporter permease protein AND Branched-chain amino acid ABC transporter, ATP-binding protein AND Branched-chain amino acid ABC transporter, amino acid-binding protein AND Branched-chain amino acid transport ATP-binding protein livF (TC 3.A.1.4.1) AND Branched-chain amino acid transport ATP-binding protein livG (TC 3.A.1.4.1) AND Branched-chain amino acid ABC transporter, periplasmic substrate- binding protein AND Branched-chain amino acid ABC transporter, periplasmic amino acid- binding protein AND Branched-chain amino acid ABC transporter, substrate-binding protein LivJ (TC 3.A.1.4.1) AND Branched-chain amino acid ABC transporter, binding protein AND Branched-chain amino acid ABC transporter, permease protein LivH (TC 3.A.1.4.1) AND Branched-chain amino acid ABC transporter, ATP-binding protein LivG (TC 3.A.1.4.1) AND Branched-chain amino acid ABC transporter, permease protein LivM (TC 3.A.1.4.1)
H2O [cytosol] + ATP [cytosol] + BET [extracellular] => ADP [cytosol] + Phosphate [cytosol] + H+ [cytosol] + BET [cytosol] (rxn05181; conditional)
  requires: L-proline glycine betaine ABC transport system permease protein ProV (TC 3.A.1.12.1) AND Glycine betaine ABC transport system, permease protein OpuAB AND Betaine ABC transporter, substrate-binding protein AND Betaine ABC transporter, substrate-binding protein BetX AND Betaine ABC transporter, permease protein BusAB.1 AND Glycine betaine ABC transport system, ATP-binding protein OpuAA (EC 3.6.3.32) AND Glycine betaine ABC transporter, substrate-binding protein OtaC AND Glycine betaine/L-proline transport substrate-binding protein ProX (TC 3.A.1.12.1) AND Glycine betaine ABC transport system permease protein AND Osmoprotectant ABC transporter binding protein YehZ AND L-proline glycine betaine binding ABC transporter protein proX (TC 3.A.1.12.1) AND Glycine betaine/proline ABC transporter, periplasmic glycine betaine/proline-binding protein AND L-proline glycine betaine ABC transport system permease protein ProW (TC 3.A.1.12.1) AND Glycine betaine/L-proline ABC transporter, periplasmic substrate- binding protein AND Betaine ABC transporter, permease protein AND Glycine betaine/L-proline ABC transporter, glycine betaine/L-proline- binding/permease protein AND Betaine ABC transporter, substrate-binding protein BusAB.2 AND Glycine betaine/L-proline transport ATP-binding protein ProV (TC 3.A.1.12.1) AND Betaine ABC transporter, ATP-binding protein BusAA AND Betaine ABC transporter, ATP-binding protein AND Glycine betaine ABC transport system, glycine betaine-binding protein OpuAC AND Glycine betaine ABC transporter, permease protein OtaB AND Glycine betaine ABC transporter, ATP-binding protein OtaA AND Osmoprotectant ABC transporter ATP-binding subunit YehX AND Glycine betaine/L-proline transport system permease protein ProW (TC 3.A.1.12.1) AND Osmoprotectant ABC transporter inner membrane protein YehW AND Glycine betaine/carnitine/choline ABC transporter, permease protein AND Osmoprotectant ABC transporter permease protein YehY
H2O [cytosol] + ATP [cytosol] + Ferrichrome [extracellular] => ADP [cytosol] + Phosphate [cytosol] + H+ [cytosol] + Ferrichrome [cytosol] (rxn05188; conditional)
  requires: (Heme ABC type transporter HtsABC, permease protein HtsC AND Heme ABC type transporter HtsABC, heme-binding protein AND Heme ABC type transporter HtsABC, permease protein HtsB) OR (Iron compound ABC uptake transporter substrate-binding protein AND Iron compound ABC uptake transporter ATP-binding protein AND Iron compound ABC uptake transporter permease protein) OR (Ferric hydroxamate ABC transporter (TC 3.A.1.14.3), periplasmic substrate binding protein FhuD AND Ferric hydroxamate ABC transporter (TC 3.A.1.14.3), permease component FhuB AND Ferric hydroxamate ABC transporter (TC 3.A.1.14.3), ATP-binding protein FhuC) OR (Ferrichrome ABC transporter (permease) PvuC AND Ferrichrome ABC transporter (permease) PvuD AND Ferrichrome ABC transporter, ATP-binding protein, fhuC AND ferrichrome ABC transporter AND Ferrichrome ABC transporter, periplasmic iron-binding protein PvuB AND Ferrichrome transport system permease protein fhuG AND Ferrichrome ABC transporter (ATP binding subunit) PvuE AND Ferrichrome ABC transporter ATP-binding protein)
H2O [cytosol] + ATP [cytosol] + Fe(III)dicitrate [extracellular] => ADP [cytosol] + Phosphate [cytosol] + H+ [cytosol] + Fe(III)dicitrate [cytosol] (rxn05189; conditional)
  requires: Iron(III) dicitrate transport system, periplasmic iron-binding protein FecB (TC 3.A.1.14.1) AND Iron (III) dicitrate ABC transporter substrate-binding protein AND Fe(III) dicitrate ABC transporter, ATP-binding protein AND Iron(III) dicitrate transport system permease protein fecD (TC 3.A.1.14.1)
K+ [extracellular] <=> K+ [cytosol] (rxn05206; conditional)
Fe+3 [extracellular] => Fe+3 [cytosol] (rxn05292; conditional)
  requires: Ferrous iron transport periplasmic protein EfeO, contains peptidase-M75 domain and (frequently) cupredoxin-like domain AND Ferrous iron transport peroxidase EfeB
H2O [cytosol] + ATP [cytosol] + 2 Citrate [extracellular] + Fe+3 [extracellular] => ADP [cytosol] + Phosphate [cytosol] + H+ [cytosol] + 2 Citrate [cytosol] + Fe+3 [cytosol] (rxn05557; conditional)
  requires: Iron(III) dicitrate transport system, periplasmic iron-binding protein FecB (TC 3.A.1.14.1) AND Iron(III) dicitrate transport system permease protein fecD (TC 3.A.1.14.1) AND Iron(III) dicitrate transport ATP-binding protein FecE (TC 3.A.1.14.1)
H2O [cytosol] + ATP [cytosol] + ala-L-asp-L [extracellular] => ADP [cytosol] + Phosphate [cytosol] + H+ [cytosol] + ala-L-asp-L [cytosol] (rxn05533; conditional)
  requires: Oligopeptide ABC transporter, periplasmic oligopeptide-binding protein oppA (TC 3.A.1.5.1) AND Dipeptide-binding ABC transporter, periplasmic substrate-binding component (TC 3.A.1.5.2) AND Oligopeptide transport ATP-binding protein oppD (TC 3.A.1.5.1) AND Oligopeptide transport ATP-binding protein oppF (TC 3.A.1.5.1) AND Oligopeptide transport system permease protein oppC (TC 3.A.1.5.1)
H2O [cytosol] + ATP [cytosol] + gly-glu-L [extracellular] => ADP [cytosol] + Phosphate [cytosol] + H+ [cytosol] + gly-glu-L [cytosol] (rxn05534; conditional)
  requires: Oligopeptide ABC transporter, periplasmic oligopeptide-binding protein oppA (TC 3.A.1.5.1) AND Dipeptide-binding ABC transporter, periplasmic substrate-binding component (TC 3.A.1.5.2) AND Oligopeptide transport ATP-binding protein oppD (TC 3.A.1.5.1) AND Oligopeptide transport ATP-binding protein oppF (TC 3.A.1.5.1) AND Oligopeptide transport system permease protein oppC (TC 3.A.1.5.1)
H2O [cytosol] + ATP [cytosol] + Gly-Met [extracellular] => ADP [cytosol] + Phosphate [cytosol] + H+ [cytosol] + Gly-Met [cytosol] (rxn05535; conditional)
  requires: Oligopeptide ABC transporter, periplasmic oligopeptide-binding protein oppA (TC 3.A.1.5.1) AND Dipeptide-binding ABC transporter, periplasmic substrate-binding component (TC 3.A.1.5.2) AND Oligopeptide transport ATP-binding protein oppD (TC 3.A.1.5.1) AND Oligopeptide transport ATP-binding protein oppF (TC 3.A.1.5.1) AND Oligopeptide transport system permease protein oppC (TC 3.A.1.5.1)
H2O [cytosol] + ATP [cytosol] + met-L-ala-L [extracellular] => ADP [cytosol] + Phosphate [cytosol] + H+ [cytosol] + met-L-ala-L [cytosol] (rxn05536; conditional)
  requires: Oligopeptide ABC transporter, periplasmic oligopeptide-binding protein oppA (TC 3.A.1.5.1) AND Dipeptide-binding ABC transporter, periplasmic substrate-binding component (TC 3.A.1.5.2) AND Oligopeptide transport ATP-binding protein oppD (TC 3.A.1.5.1) AND Oligopeptide transport ATP-binding protein oppF (TC 3.A.1.5.1) AND Oligopeptide transport system permease protein oppC (TC 3.A.1.5.1)
H2O [cytosol] + ATP [cytosol] + gly-asp-L [extracellular] => ADP [cytosol] + Phosphate [cytosol] + H+ [cytosol] + gly-asp-L [cytosol] (rxn05537; conditional)
  requires: Oligopeptide ABC transporter, periplasmic oligopeptide-binding protein oppA (TC 3.A.1.5.1) AND Dipeptide-binding ABC transporter, periplasmic substrate-binding component (TC 3.A.1.5.2) AND Oligopeptide transport ATP-binding protein oppD (TC 3.A.1.5.1) AND Oligopeptide transport ATP-binding protein oppF (TC 3.A.1.5.1) AND Oligopeptide transport system permease protein oppC (TC 3.A.1.5.1)
H2O [cytosol] + ATP [cytosol] + gly-pro-L [extracellular] => ADP [cytosol] + Phosphate [cytosol] + H+ [cytosol] + gly-pro-L [cytosol] (rxn05538; conditional)
  requires: Oligopeptide ABC transporter, periplasmic oligopeptide-binding protein oppA (TC 3.A.1.5.1) AND Dipeptide-binding ABC transporter, periplasmic substrate-binding component (TC 3.A.1.5.2) AND Oligopeptide transport ATP-binding protein oppD (TC 3.A.1.5.1) AND Oligopeptide transport ATP-binding protein oppF (TC 3.A.1.5.1) AND Oligopeptide transport system permease protein oppC (TC 3.A.1.5.1)
H2O [cytosol] + ATP [cytosol] + Cys-Gly [extracellular] => ADP [cytosol] + Phosphate [cytosol] + H+ [cytosol] + Cys-Gly [cytosol] (rxn05539; conditional)
  requires: Oligopeptide ABC transporter, periplasmic oligopeptide-binding protein oppA (TC 3.A.1.5.1) AND Dipeptide transport ATP-binding protein DppD (TC 3.A.1.5.2) AND Dipeptide transport system permease protein DppB (TC 3.A.1.5.2) AND Dipeptide-binding ABC transporter, periplasmic substrate-binding component DppA (TC 3.A.1.5.2) AND Dipeptide-binding ABC transporter, periplasmic substrate-binding component (TC 3.A.1.5.2) AND Oligopeptide transport ATP-binding protein oppD (TC 3.A.1.5.1) AND Oligopeptide transport ATP-binding protein oppF (TC 3.A.1.5.1) AND Dipeptide transport ATP-binding protein DppF (TC 3.A.1.5.2) AND Oligopeptide transport system permease protein oppC (TC 3.A.1.5.1) AND Dipeptide ABC transporter, ATP-binding protein DppF (TC 3.A.1.5.2) AND Dipeptide ABC transporter, permease protein DppB (TC 3.A.1.5.2) AND Dipeptide transport system permease protein DppC (TC 3.A.1.5.2) AND Dipeptide ABC transporter, permease protein DppC (TC 3.A.1.5.2) AND Dipeptide ABC transporter, substrate-binding protein DppA (TC 3.A.1.5.2) AND Dipeptide ABC transporter, ATP-binding protein DppD (TC 3.A.1.5.2)
H2O [cytosol] + ATP [cytosol] + Ala-Gln [extracellular] => ADP [cytosol] + Phosphate [cytosol] + H+ [cytosol] + Ala-Gln [cytosol] (rxn05540; conditional)
  requires: Oligopeptide ABC transporter, periplasmic oligopeptide-binding protein oppA (TC 3.A.1.5.1) AND Dipeptide-binding ABC transporter, periplasmic substrate-binding component (TC 3.A.1.5.2) AND Oligopeptide transport ATP-binding protein oppD (TC 3.A.1.5.1) AND Oligopeptide transport ATP-binding protein oppF (TC 3.A.1.5.1) AND Oligopeptide transport system permease protein oppC (TC 3.A.1.5.1)
H2O [cytosol] + ATP [cytosol] + ala-L-glu-L [extracellular] => ADP [cytosol] + Phosphate [cytosol] + H+ [cytosol] + ala-L-glu-L [cytosol] (rxn05541; conditional)
  requires: Oligopeptide ABC transporter, periplasmic oligopeptide-binding protein oppA (TC 3.A.1.5.1) AND Dipeptide-binding ABC transporter, periplasmic substrate-binding component (TC 3.A.1.5.2) AND Oligopeptide transport ATP-binding protein oppD (TC 3.A.1.5.1) AND Oligopeptide transport ATP-binding protein oppF (TC 3.A.1.5.1) AND Oligopeptide transport system permease protein oppC (TC 3.A.1.5.1)
H2O [cytosol] + ATP [cytosol] + L-alanylglycine [extracellular] => ADP [cytosol] + Phosphate [cytosol] + H+ [cytosol] + L-alanylglycine [cytosol] (rxn05542; conditional)
  requires: Oligopeptide ABC transporter, periplasmic oligopeptide-binding protein oppA (TC 3.A.1.5.1) AND Dipeptide-binding ABC transporter, periplasmic substrate-binding component (TC 3.A.1.5.2) AND Oligopeptide transport ATP-binding protein oppD (TC 3.A.1.5.1) AND Oligopeptide transport ATP-binding protein oppF (TC 3.A.1.5.1) AND Oligopeptide transport system permease protein oppC (TC 3.A.1.5.1)
H2O [cytosol] + ATP [cytosol] + Ala-His [extracellular] => ADP [cytosol] + Phosphate [cytosol] + H+ [cytosol] + Ala-His [cytosol] (rxn05543; conditional)
  requires: Oligopeptide ABC transporter, periplasmic oligopeptide-binding protein oppA (TC 3.A.1.5.1) AND Dipeptide-binding ABC transporter, periplasmic substrate-binding component (TC 3.A.1.5.2) AND Oligopeptide transport ATP-binding protein oppD (TC 3.A.1.5.1) AND Oligopeptide transport ATP-binding protein oppF (TC 3.A.1.5.1) AND Oligopeptide transport system permease protein oppC (TC 3.A.1.5.1)
H2O [cytosol] + ATP [cytosol] + Ala-Leu [extracellular] => ADP [cytosol] + Phosphate [cytosol] + H+ [cytosol] + Ala-Leu [cytosol] (rxn05544; conditional)
  requires: Oligopeptide ABC transporter, periplasmic oligopeptide-binding protein oppA (TC 3.A.1.5.1) AND Dipeptide-binding ABC transporter, periplasmic substrate-binding component (TC 3.A.1.5.2) AND Oligopeptide transport ATP-binding protein oppD (TC 3.A.1.5.1) AND Oligopeptide transport ATP-binding protein oppF (TC 3.A.1.5.1) AND Oligopeptide transport system permease protein oppC (TC 3.A.1.5.1)
H2O [cytosol] + ATP [cytosol] + ala-L-Thr-L [extracellular] => ADP [cytosol] + Phosphate [cytosol] + H+ [cytosol] + ala-L-Thr-L [cytosol] (rxn05545; conditional)
  requires: Oligopeptide ABC transporter, periplasmic oligopeptide-binding protein oppA (TC 3.A.1.5.1) AND Dipeptide-binding ABC transporter, periplasmic substrate-binding component (TC 3.A.1.5.2) AND Oligopeptide transport ATP-binding protein oppD (TC 3.A.1.5.1) AND Oligopeptide transport ATP-binding protein oppF (TC 3.A.1.5.1) AND Oligopeptide transport system permease protein oppC (TC 3.A.1.5.1)
H2O [cytosol] + ATP [cytosol] + gly-asn-L [extracellular] => ADP [cytosol] + Phosphate [cytosol] + H+ [cytosol] + gly-asn-L [cytosol] (rxn05546; conditional)
  requires: Oligopeptide ABC transporter, periplasmic oligopeptide-binding protein oppA (TC 3.A.1.5.1) AND Dipeptide-binding ABC transporter, periplasmic substrate-binding component (TC 3.A.1.5.2) AND Oligopeptide transport ATP-binding protein oppD (TC 3.A.1.5.1) AND Oligopeptide transport ATP-binding protein oppF (TC 3.A.1.5.1) AND Oligopeptide transport system permease protein oppC (TC 3.A.1.5.1)
H2O [cytosol] + ATP [cytosol] + Gly-Gln [extracellular] => ADP [cytosol] + Phosphate [cytosol] + H+ [cytosol] + Gly-Gln [cytosol] (rxn05547; conditional)
  requires: Oligopeptide ABC transporter, periplasmic oligopeptide-binding protein oppA (TC 3.A.1.5.1) AND Dipeptide-binding ABC transporter, periplasmic substrate-binding component (TC 3.A.1.5.2) AND Oligopeptide transport ATP-binding protein oppD (TC 3.A.1.5.1) AND Oligopeptide transport ATP-binding protein oppF (TC 3.A.1.5.1) AND Oligopeptide transport system permease protein oppC (TC 3.A.1.5.1)
H2O [cytosol] + ATP [cytosol] + Molybdate [extracellular] => ADP [cytosol] + Phosphate [cytosol] + H+ [cytosol] + Molybdate [cytosol] (rxn05619; conditional)
  requires: (Molybdenum ABC transporter, periplasmic molybdenum-binding protein ModA (TC 3.A.1.8.1) AND Molybdate ABC transporter, ATP-binding protein AND Predicted molybdate-responsive regulator YvgK in bacilli AND Molybdenum transport ATP-binding protein ModC (TC 3.A.1.8.1)) OR Molybdenum ABC transporter permease protein ModB
H2O [cytosol] + ATP [cytosol] + Gly-Cys [extracellular] => ADP [cytosol] + Phosphate [cytosol] + H+ [cytosol] + Gly-Cys [cytosol] (rxn12848; conditional)
  requires: Oligopeptide ABC transporter, periplasmic oligopeptide-binding protein oppA (TC 3.A.1.5.1) AND Dipeptide-binding ABC transporter, periplasmic substrate-binding component (TC 3.A.1.5.2) AND Oligopeptide transport ATP-binding protein oppD (TC 3.A.1.5.1) AND Oligopeptide ABC transporter, ATP-binding protein OppD (TC 3.A.1.5.1) AND Oligopeptide transport ATP-binding protein oppF (TC 3.A.1.5.1) AND Oligopeptide ABC transporter, ATP-binding protein OppF (TC 3.A.1.5.1) AND Oligopeptide transport system permease protein oppC (TC 3.A.1.5.1)
H2O [cytosol] + ATP [cytosol] + Gly-Leu [extracellular] => ADP [cytosol] + Phosphate [cytosol] + H+ [cytosol] + Gly-Leu [cytosol] (rxn12849; conditional)
  requires: Oligopeptide ABC transporter, periplasmic oligopeptide-binding protein oppA (TC 3.A.1.5.1) AND Dipeptide-binding ABC transporter, periplasmic substrate-binding component (TC 3.A.1.5.2) AND Oligopeptide transport ATP-binding protein oppD (TC 3.A.1.5.1) AND Oligopeptide transport ATP-binding protein oppF (TC 3.A.1.5.1) AND Oligopeptide transport system permease protein oppC (TC 3.A.1.5.1)
H2O [cytosol] + ATP [cytosol] + Gly-Phe [extracellular] => ADP [cytosol] + Phosphate [cytosol] + H+ [cytosol] + Gly-Phe [cytosol] (rxn12850; conditional)
  requires: Oligopeptide ABC transporter, periplasmic oligopeptide-binding protein oppA (TC 3.A.1.5.1) AND Dipeptide-binding ABC transporter, periplasmic substrate-binding component (TC 3.A.1.5.2) AND Oligopeptide transport ATP-binding protein oppD (TC 3.A.1.5.1) AND Oligopeptide transport ATP-binding protein oppF (TC 3.A.1.5.1) AND Oligopeptide transport system permease protein oppC (TC 3.A.1.5.1)
H2O [cytosol] + ATP [cytosol] + Gly-Tyr [extracellular] => ADP [cytosol] + Phosphate [cytosol] + H+ [cytosol] + Gly-Tyr [cytosol] (rxn12851; conditional)
  requires: Oligopeptide ABC transporter, periplasmic oligopeptide-binding protein oppA (TC 3.A.1.5.1) AND Dipeptide-binding ABC transporter, periplasmic substrate-binding component (TC 3.A.1.5.2) AND Oligopeptide transport ATP-binding protein oppD (TC 3.A.1.5.1) AND Oligopeptide transport ATP-binding protein oppF (TC 3.A.1.5.1) AND Oligopeptide transport system permease protein oppC (TC 3.A.1.5.1)